superantigen-like protein 5/11
KEGG ortholog K23587
Symbol: ssl5_11

Pathways
Staphylococcus aureus infection (map05150)

Functional classification
KEGG Orthology (KO) > Brite Hierarchies > Protein families: signaling and cellular processes > Bacterial toxins
Bacterial toxins > Not specified > Superantigen-like protein

References
Bestebroer J et al. Staphylococcal superantigen-like 5 binds PSGL-1 and inhibits P-selectin-mediated neutrophil rolling. Blood 109:2936-43 (2007) PMID:17132726
Chung MC et al. The crystal structure of staphylococcal superantigen-like protein 11 in complex with sialyl Lewis X reveals the mechanism for cell binding and immune inhibition. Mol Microbiol 66:1342-55 (2007) PMID:18045383
